4 reactions in ModelSEED biochemistry, ordered through shared intermediates.

1. unnamed reaction (rxn43194): H2O + CMP + METHYLENE-THF-GLU-N <=> THF-GLU-N + 5-hydroxymethylcytidine 5'-phosphate. EC 2.1.2.-
2. unnamed reaction (rxn41419): H2O + 5-hydroxymethylcytidine 5'-phosphate <=> ribose-5-phosphate + 5-hydroxymethylcytosine. EC 3.2.2.-
3. unnamed reaction (rxn42312): S-Adenosyl-L-methionine + 5-hydroxymethylcytosine <=> S-Adenosyl-homocysteine + H+ + 2-methoxy-4-amino-5-hydroxymethylpyrimidine
4. unnamed reaction (rxn47735): ATP + 2-methoxy-4-amino-5-hydroxymethylpyrimidine <=> AMP + H+ + 4-amino-2-methoxy-5-hydroxymethylpyrimidine pyrophosphate. EC 2.7.6.-

These steps belong to the MetaCyc pathway bacimethrin and bacimethrin pyrophosphate biosynthesis.
Classes: Antibiotic Biosynthesis; Secondary Metabolite Biosynthesis